# Insulin receptor substrate 2 (IRS2, UniProt F1MJE0)

Organism: not recorded

## Reactions it takes part in
Insulin receptor substrate 2 => Insulin receptor substrate 2 with Phosphorylation; catalysed by Insulin receptor